levoglucosan kinase
KEGG ortholog K25043
Symbol: LGK
EC: 2.7.1.232

[Functional classification]
  KEGG Orthology (KO) > Not Included in Pathway or Brite > Unclassified: metabolism > Enzymes with EC numbers
  Enzymes > 2. Transferases > 2.7  Transferring phosphorus-containing groups > 2.7.1  Phosphotransferases with an alcohol group as acceptor > 2.7.1.232  levoglucosan kinase

[Cross-references]
  COG: COG2377

[References]
  Layton DS et al. Engineering ethanologenic Escherichia coli for levoglucosan utilization. Bioresour Technol 102:8318-22 (2011) doi:10.1016/j.biortech.2011.06.011
